A KEGG ortholog group

Diseases:
X-linked intellectual developmental disorder (H00480)

Functional classification:
KEGG Orthology (KO) > Not Included in Pathway or Brite > Unclassified: signaling and cellular processes > Signaling proteins

Name of this ortholog: neurite extension and migration factor
KEGG ortholog K25862
Symbol: NEXMIF

Genes in model organisms:
Homo sapiens (human): NEXMIF
Mus musculus (house mouse): Nexmif
Rattus norvegicus (rat): Nexmif

References:
Cantagrel V et al. Disruption of a new X linked gene highly expressed in brain in a family with two mentally retarded males. J Med Genet 41:736-42 (2004) PMID:15466006
